Sodium channel protein type 1 subunit alpha (gene SCN1A, UniProt P35498, HMDBP09078, locus 2q24.3); also called Sodium channel protein brain I subunit alpha, Sodium channel protein type I subunit alpha, Voltage-gated sodium channel subunit alpha Nav1.1

Organism: Homo sapiens
Location: Membrane; Multi-pass membrane protein
General function: Involved in ion channel activity
Specific function: Mediates the voltage-dependent sodium ion permeability of excitable membranes. Assuming opened or closed conformations in response to the voltage difference across the membrane, the protein forms a sodium-selective channel through which Na(+) ions may pass in accordance with their electrochemical gradient
Domains: Ion_trans (PF00520), Na_trans_assoc (PF06512)

Associated metabolites:
Sodium; Topiramate; 3',4'-Dihydrodiol (PMID 15805193, 17001291, 20298965); Zonisamide (PMID 18433351, 20001433, 14704463, 20025128, 19948168, 15511691, 19557119, 11752352); Phenacemide (PMID 17139284, 17016423, 3959032, 11752352); Phenazopyridine (PMID 8799190, 20976818); Nitrazepam (PMID 2450203); Permethrin (PMID 20881019, 19960691, 19766671, 19171193, 14651650)

Gene Ontology:
Component: macromolecular complex; voltage-gated sodium channel complex; sodium channel complex; cation channel complex; ion channel complex; cell part; protein complex; membrane
Function: transporter activity; cation channel activity; ion channel activity; sodium channel activity; ion transmembrane transporter activity; substrate-specific transmembrane transporter activity; transmembrane transporter activity; voltage-gated sodium channel activity
Process: sodium ion transport; establishment of localization; monovalent inorganic cation transport; transmembrane transport; cation transport; ion transport; transport

References:
PMID 15815621, PMID 10742094, PMID 8062593, PMID 1317301, PMID 11254444, PMID 11254445, PMID 11359211, PMID 11524484, PMID 11756608, PMID 12083760, PMID 12566275, PMID 12919402, PMID 12754708, PMID 14672992, PMID 12610651, PMID 12821740, PMID 14504318, PMID 14738421, PMID 15525788, PMID 15087100, PMID 15715999, PMID 16054936, PMID 15944908, PMID 16326807, PMID 15694566, PMID 17347258, PMID 17507202, PMID 18413471, PMID 19332696